Pathway figure: Naïve T cells are predominantly oxidative and constantly monitor their environment for immune insult
Paper: Nutrients and the Microenvironment to Feed a T Cell Army. Marc O. Johnson, et al. Semin Immunol. ;28(5):505-513. PMC5154770, Figure 1
Possible Homo sapiens genes, matched automatically to the figure's text: MYC, MTOR, IL15

Caption: Naïve T cells are predominantly oxidative and constantly monitor their environment for immune insult. Upon T cell receptor stimulation and co-stimulation by antigen presenting cells, T cells upregulate Myc expression and mTOR signaling, enhancing glycolysis and glutaminolysis (above). In tumor environment, some T cells exhibit high PD-1 expression and reduced activation. During the immune response, some cells will become memory T cells and return to naïve-like oxidative metabolism, whereas large populations of clonally selected T cells remain effector cells with high Myc and mTOR pathway signaling to respond to acute infection. In autoimmune settings, effector T cells react against self-antigens erroneously, enhancing effector responses that escape Treg suppression. Induced Treg (iTreg) are important in suppressing this peripheral autoreactivity.
